Organism: Mus musculus
Source: PhosphoSitePlus regulatory sites

Modified sites with a known effect (1):
- K329 monomethylation: DRKALTLkAHQSESH | process: carcinogenesis, induced; cell motility, induced; cytoskeletal reorganization; signaling pathway regulation | note: leading to breast cancer metastasis; FMNL3 could promote migrating force through cytoskeleton remodeling and regulate cell protrusions at the lamellipodia | PMID 38296970

Protein: Bcar3 (breast cancer anti-estrogen resistance 3)
Protein type: Adaptor/scaffold; GEF; GEF, Ras; Motility/polarity/chemotaxis
UniProt: Q9QZK2
